Fructose and Mannose Metabolism in Komagataella pastoris
Subsystem of Torres2019 - Contextualized P. pastoris GSMM under glucose growth and various oxygenation levels (BioModels MODEL1910040001), a genome-scale metabolic model of Komagataella pastoris. It holds 9 reactions and 9 genes.

1. fructose-1-phosphate kinase (FRUK), EC 2.7.1.56
   ATP + D-Fructose 1-phosphate → H+ + ADP + D-Fructose 1,6-bisphosphate  (cytosol)

2. mannose-1-phosphate phosphatase (MN1PP)
   H2O + D-Mannitol 1-phosphate → Phosphate + D-Mannitol  (cytosol)

3. mannitol dehydrogenase (MNDH)
   NAD+ + D-Mannitol → H+ + NADH + D-Mannose  (cytosol)

4. mannose 6-phosphate reductase (MN6PR)
   H+ + NADPH + D-Mannose 6-phosphate → NADP + D-Mannitol 1-phosphate  (cytosol)

5. Fructose-2,6-bisphosphate 2-phosphatase (FBP26), EC 3.1.3.46
   H2O + beta-D-Fructose 2,6-bisphosphate → Phosphate + D-Fructose 6-phosphate  (cytosol)
   Genes: COBRAProtein765 [PAS_chr2-1_0110] or COBRAProtein766 [PAS_chr2-1_0870]

6. mannose-6-phosphate isomerase (MAN6PI), EC 5.3.1.8
   D-Fructose 6-phosphate → D-Mannose 6-phosphate  (cytosol)
   Genes: COBRAProtein841 [PAS_chr3_1115]

7. phosphomannomutase (PMANM), EC 5.4.2.8
   D-Mannose 6-phosphate → D-Mannose 1-phosphate  (cytosol)
   Genes: COBRAProtein892 [PAS_chr2-2_0053]

8. mannose-1-phosphate guanylyltransferase (MAN1PT), EC 2.7.7.13
   H+ + GTP + D-Mannose 1-phosphate → Diphosphate + GDP-D-mannose  (cytosol)
   Genes: COBRAProtein419 [PAS_chr2-1_0093] or COBRAProtein420 [PAS_chr3_0870]

9. 6-phosphofructo-2-kinase (PFK26), EC 2.7.1.105
   ATP + D-Fructose 6-phosphate → H+ + ADP + beta-D-Fructose 2,6-bisphosphate  (cytosol)
   Genes: COBRAProtein766 [PAS_chr2-1_0870] or COBRAProtein872 [PAS_chr2-2_0060] or COBRAProtein873 [PAS_chr4_0266] or COBRAProtein871 [PAS_FragB_0064]